# TRADD (TNFRSF1A associated via death domain)

Organism: Homo sapiens
Source: PhosphoSitePlus regulatory sites

Modified sites with a known effect (2):
- S215 phosphorylation: PVVNRPLsLKDQQTF | function: molecular association, regulation | process: transcription, induced | protein binding: FADD (induced); TNF-R1 (induced); RIP (induced) | PMID 21724995
- S296 phosphorylation: LEENELTsLAEDLLG | domain Death | function: molecular association, regulation | process: transcription, induced | protein binding: FADD (induced); TNF-R1 (induced); RIP (induced) | PMID 21724995

Protein type: Adaptor/scaffold; Apoptosis
UniProt: Q15628
